# Inner membrane protein yrbG (yrbG, b3196, UniProt P45394)

Organism: Escherichia coli K-12 MG1655
Location: Cell inner membrane; Multi-pass membrane protein
General function: Involved in transmembrane transport
Specific function: Specific function unknown

## Metabolites
Calcium; Sodium

## Gene Ontology
Component: cell part; integral to membrane; intrinsic to membrane; membrane part
Process: establishment of localization; transmembrane transport; transport

## References
PMID 9278503, PMID 15919996, PMID 16738553